A drug

## Properties
Formula: C62H111N11O12
Exact mass: 1201.8414
Mol weight: 1202.61
Type: NRP
Source: Cylindrocarpon lucidum, Tolypocladium inflatum
Sequence: 0 D-Ala  1 Leu  2 Leu  3 Val  4 Thr  5 Abu  6 Sar  7 Leu  8 Val 9 Leu  10 Ala  (Cyclization: 0-10)

## Efficacy
Immunosuppressant, Calcineurin inhibitor

## Diseases
Keratoconjunctivitis sicca
Organ rejection in kidney, liver, and heart allogeneic transplants
Rheumatoid arthritis
Psoriasis

## Targets
PPP3C/PPP3R/CHP

## Pathways of the targets
MAPK signaling pathway (hsa04010)
Cellular senescence (hsa04218)
Osteoclast differentiation (hsa04380)
Natural killer cell mediated cytotoxicity (hsa04650)
Th1 and Th2 cell differentiation (hsa04658)
Th17 cell differentiation (hsa04659)
T cell receptor signaling pathway (hsa04660)

## Metabolism
Enzyme: CYP3A4
Transporter: ABCB1

## Interactions
CYP inhibition: CYP3A4
Transporter inhibition: ABCB1

## Class
Immunological agent
DG03129  Calcineurin inhibitor
Dermatological agent
DG03243  Atopic dermatitis agent
Metabolizing enzyme substrate
DG01633  CYP3A/CYP3A4 substrate
DG02913  CYP3A4 substrate
Metabolizing enzyme inhibitor
DG02852  CYP3A/CYP3A4 inhibitor
DG01522  CYP3A4 inhibitor
Transporter substrate
DG01665  ABCB1 substrate
Transporter inhibitor
DG01622  ABCB1 inhibitor

Name of this drug: Cyclosporine (USP)
KEGG drug D00184
Also called: Ciclosporin (JP19); Gengraf (TN); Neoral (TN); Restasis (TN); Sandimmune (TN)

## Classification
Anatomical Therapeutic Chemical (ATC) classification > L ANTINEOPLASTIC AND IMMUNOMODULATING AGENTS > L04 IMMUNOSUPPRESSANTS > L04A IMMUNOSUPPRESSANTS > L04AD Calcineurin inhibitors > L04AD01 Ciclosporin
Anatomical Therapeutic Chemical (ATC) classification > S SENSORY ORGANS > S01 OPHTHALMOLOGICALS > S01X OTHER OPHTHALMOLOGICALS > S01XA Other ophthalmologicals > S01XA18 Ciclosporin
USP drug classification > Immunological Agents > Immunosuppressants > Calcineurin Inhibitors > Cyclosporine
USP drug classification > Ophthalmic Agents > Ophthalmic Agents, Other > Cyclosporine
Therapeutic category of drugs in Japan > 1  Agents affecting nervous system and sensory organs > 13  Agents affecting sensory organs > 131  Ophthalmic agents > 1319  Others
Therapeutic category of drugs in Japan > 3  Agents affecting metabolism > 39  Other agents affecting metabolism > 399  Miscellaneous > 3999  Others
Drug groups > Immunological agent > DG03129  Calcineurin inhibitor
Drug groups > Dermatological agent > DG03243  Atopic dermatitis agent
Drug groups > Metabolizing enzyme substrate > DG01633  CYP3A/CYP3A4 substrate > DG02913  CYP3A4 substrate
Drug groups > Metabolizing enzyme inhibitor > DG02852  CYP3A/CYP3A4 inhibitor > DG01522  CYP3A4 inhibitor
Drug groups > Transporter substrate > DG01665  ABCB1 substrate
Drug groups > Transporter inhibitor > DG01622  ABCB1 inhibitor
Target-based classification of drugs > Enzymes > Hydrolases (EC3) > Phosphatases > PPP3C/PPP3R/CHP
Drugs listed in the Japanese Pharmacopoeia > Chemicals
New drug approvals in Europe [br08329.html] > European public assessment reports (EPAR) authorised medicine
Drug metabolizing enzymes and transporters [br08309.html] > Drug metabolizing enzymes
Drug metabolizing enzymes and transporters [br08309.html] > Drug transporters

## Comment
Complex Ciclosporin and cyclophilin inhibit calcineurin.
Same as: C05086
Therapeutic category: 1319 3999
ATC code: L04AD01 S01XA18
Product: D00184<JP/US>

## Cross-references
CAS: 59865-13-3
PubChem: 7847252
ChEBI: 4031
LigandBox: D00184
J-GLOBAL: J34.321H
